tetraiodothyroacetic acid
Xenopus laevis, Comparative Toxicogenomics Database, MeSH C011126

Interactions in context:
- tetraiodothyroacetic acid binds to and results in increased activity of THRA.L protein (PMID 33049310)
